Increased, Fatty acid influx leads to Accumulation, Fatty acid
Key event relationship 505, AOP-Wiki
Upstream event: Increased, Fatty acid influx
Downstream event: Accumulation, Fatty acid

Part of:
- AhR activation leading to hepatic steatosis (AOP 57)
- NR1I3 (CAR) suppression leading to hepatic steatosis (AOP 58)
- NR1I2 (Pregnane X Receptor, PXR)  activation leading to hepatic steatosis (AOP 60)